Lysine degradation I

Organism: Oryza sativa
Source: Plant Reactome R-OSA-1119446; GO: L-lysine catabolic process (GO:0019477)

Data source: RiceCyc

Part of: Amino acid catabolism

Steps:

(1) Lysine decarboxylase
L-Lys → CO2 + cadaverine
Location: cytosol
Catalysed by: adenosinemethionine decarboxylase with lysine decarboxylase activity, lysine decarboxylase activity (EC 4.1.1.18)
Gene assignment is based on an Arabidopsis S-adenosyl-L-methionine decarboxylase that has been shown to also have lysine decarboxylase activity
Where:
  L-Lys = L-lysinium(1+)
  adenosinemethionine decarboxylase with lysine decarboxylase activity = any of adenosinemethionine decarboxylase (LOC_Os04g42090) (SAMDC), adenosinemethionine decarboxylase (LOC_Os09g25625) (Os09g0424300)
PMID: 10578049

Genes (2): Os09g0424300, SAMDC